Dimaprit
Homo sapiens, Comparative Toxicogenomics Database, MeSH D017259

Dimaprit results in decreased expression of protein:
- FOS, JUN, MYC (PMID 9187264)

Dimaprit affects the expression of protein:
- IFNG, IL5 (PMID 17346280)

Dimaprit results in increased expression of protein:
- IL16 (PMID 12235264)

Interactions in context:
- [Dimaprit binds to and results in increased activity of HRH2 protein] which affects the expression of CD14 protein (PMID 14499251)
- Dimaprit inhibits the reaction [Lipopolysaccharides results in increased expression of CD80 protein] (PMID 12538815)
- [Dimaprit binds to and results in increased activity of HRH2 protein] which results in increased expression of FOS mRNA (PMID 9187264)
- Famotidine inhibits the reaction [[Dimaprit binds to and results in increased activity of HRH2 protein] which results in increased expression of FOS mRNA] (PMID 9187264)
- 1-(5-Isoquinolinesulfonyl)-2-Methylpiperazine inhibits the reaction [Dimaprit results in increased expression of HRH2 mRNA] (PMID 9187264)
- Dimaprit binds to and results in increased activity of HRH2 protein (PMID 14499251)
- [Dimaprit binds to and results in increased activity of HRH2 protein] which results in increased abundance of Cyclic AMP (PMID 9187264)
- Dimaprit inhibits the reaction [HRH2 protein promotes the reaction [Colforsin results in increased abundance of Cyclic AMP]] (PMID 9187264)
- Dimaprit inhibits the reaction [HRH2 protein promotes the reaction [Dinoprostone results in increased abundance of Cyclic AMP]] (PMID 9187264)
- HRH2 protein promotes the reaction [Dimaprit results in increased expression of IL16 protein] (PMID 12235264)
- Dimaprit inhibits the reaction [IL18 protein results in increased expression of ICAM1 protein] (PMID 11752121, 12364868)
- Dimaprit inhibits the reaction [Lipopolysaccharides results in increased expression of ICAM1 protein] (PMID 12538815)
- Dimaprit inhibits the reaction [IL18 protein results in increased expression of IFNG protein] (PMID 11752121, 12364868)
- Dimaprit inhibits the reaction [IL18 protein results in decreased expression of IL10 protein] (PMID 11752121)
- Dimaprit inhibits the reaction [IL18 protein results in increased expression of [IL12A protein binds to IL12B protein]] (PMID 11752121, 12364868)
- Dimaprit inhibits the reaction [IL18 protein results in increased expression of TNF protein] (PMID 11752121)
- Cimetidine inhibits the reaction [Dimaprit inhibits the reaction [Lipopolysaccharides results in increased expression of TNF protein]] (PMID 9088875)
- Dimaprit binds to and results in increased activity of TNF protein (PMID 9088875)
- Dimaprit inhibits the reaction [Lipopolysaccharides results in increased expression of TNF protein] (PMID 12538815, 9088875)
